E2F4 (E2F transcription factor 4, p107/p130-binding) (part 2 of 2)
Signalling relations curated in SPIKE. Organism: Homo sapiens.

- Downstream: E2F4 activates (+) EXOSC8 by transcription regulation. CDTYPE:UNKNOWN_TRANSITION
CELLDESIGNER_TYPE: TRANSCRIPTIONGenerated from Curie catalysis cre1120 and reaction (re1120) [Calzone 2008, PMID 18319725]
- Downstream: E2F4 activates (+) JPH2 by transcription regulation. CDTYPE:UNKNOWN_TRANSITION
CELLDESIGNER_TYPE: TRANSCRIPTIONGenerated from Curie catalysis cre1126 and reaction (re1126) [Calzone 2008, PMID 18319725]
- Downstream: E2F4 activates (+) KPNA2 by transcription regulation. CDTYPE:UNKNOWN_TRANSITION
CELLDESIGNER_TYPE: TRANSCRIPTIONGenerated from Curie catalysis cre1128 and reaction (re1128) [Calzone 2008, PMID 18319725]
- Downstream: E2F4 activates (+) PBK by transcription regulation. CDTYPE:UNKNOWN_TRANSITION
CELLDESIGNER_TYPE: TRANSCRIPTIONGenerated from Curie catalysis cre1146 and reaction (re1146) [Calzone 2008, PMID 18319725]
- Downstream: E2F4 activates (+) HOXA3 by transcription regulation. CDTYPE:UNKNOWN_TRANSITION
CELLDESIGNER_TYPE: TRANSCRIPTIONGenerated from Curie catalysis cre1125 and reaction (re1125) [Calzone 2008, PMID 18319725]
- Downstream: E2F4 activates (+) CDKN2A by transcription regulation. CDTYPE:UNKNOWN_TRANSITION
CELLDESIGNER_TYPE: TRANSCRIPTIONGenerated from Curie catalysis cre1145 and reaction (re1145) [Calzone 2008, PMID 18319725]
- Downstream: E2F4 activates (+) RBBP8 by transcription regulation. CDTYPE:UNKNOWN_TRANSITION
CELLDESIGNER_TYPE: TRANSCRIPTIONGenerated from Curie catalysis cre1158 and reaction (re1158) [Calzone 2008, PMID 18319725]
- Downstream: E2F4 activates (+) RAD54L by transcription regulation. CDTYPE:UNKNOWN_TRANSITION
CELLDESIGNER_TYPE: TRANSCRIPTIONGenerated from Curie catalysis cre1156 and reaction (re1156) [Calzone 2008, PMID 18319725]
- Downstream: E2F4 activates (+) RBBP4 by transcription regulation. CDTYPE:UNKNOWN_TRANSITION
CELLDESIGNER_TYPE: TRANSCRIPTIONGenerated from Curie catalysis cre1157 and reaction (re1157) [Calzone 2008, PMID 18319725]
- Downstream: E2F4 activates (+) PSMA4 by transcription regulation. CDTYPE:UNKNOWN_TRANSITION
CELLDESIGNER_TYPE: TRANSCRIPTIONGenerated from Curie catalysis cre1154 and reaction (re1154) [Calzone 2008, PMID 18319725]
- Downstream: E2F4 activates (+) RAD51AP1 by transcription regulation. CDTYPE:UNKNOWN_TRANSITION
CELLDESIGNER_TYPE: TRANSCRIPTIONGenerated from Curie catalysis cre1155 and reaction (re1155) [Calzone 2008, PMID 18319725]
- Downstream: E2F4 activates (+) MAD2L1 by transcription regulation. CDTYPE:UNKNOWN_TRANSITION
CELLDESIGNER_TYPE: TRANSCRIPTIONGenerated from Curie catalysis cre1129 and reaction (re1129) [Calzone 2008, PMID 18319725]
- Downstream: E2F4 activates (+) BCL2 by transcription regulation. Generated from Curie catalysis cre1091 and reaction () [Calzone 2008, PMID 18319725]
- Downstream: E2F4 inhibits (-) BIRC5 by transcription regulation. Generated from Curie catalysis cre1092 and reaction () [Calzone 2008, PMID 18319725]
- Downstream: E2F4 activates (+) CBX5 by transcription regulation. CDTYPE:UNKNOWN_TRANSITION
CELLDESIGNER_TYPE: TRANSCRIPTIONGenerated from Curie catalysis cre1096 and reaction () [Calzone 2008, PMID 18319725]
- Downstream: E2F4 activates (+) BARD1 by transcription regulation. Generated from Curie catalysis cre1090 and reaction () [Calzone 2008, PMID 18319725]
- Downstream: E2F4 activates (+) BUB1 by transcription regulation. CDTYPE:UNKNOWN_TRANSITION
CELLDESIGNER_TYPE: TRANSCRIPTIONGenerated from Curie catalysis cre1095 and reaction () [Calzone 2008, PMID 18319725]
- Downstream: E2F4 activates (+) BTRC by transcription regulation. CDTYPE:UNKNOWN_TRANSITION
CELLDESIGNER_TYPE: TRANSCRIPTIONGenerated from Curie catalysis cre1094 and reaction () [Calzone 2008, PMID 18319725]
- Downstream: E2F4 activates (+) BRCA1 by transcription regulation. CDTYPE:UNKNOWN_TRANSITION
CELLDESIGNER_TYPE: TRANSCRIPTIONGenerated from Curie catalysis cre1093 and reaction () [Calzone 2008, PMID 18319725]
- Downstream: E2F4 activates (+) CCNB2 by transcription regulation. CDTYPE:UNKNOWN_TRANSITION
CELLDESIGNER_TYPE: TRANSCRIPTIONGenerated from Curie catalysis cre1099 and reaction () [Calzone 2008, PMID 18319725]
- Downstream: E2F4 inhibits (-) CCNA2 by transcription regulation. Generated from Curie catalysis cre1097 and reaction () [Calzone 2008, PMID 18319725]
- Downstream: E2F4 inhibits (-) EED by transcription regulation. Generated from Curie catalysis cre1117 and reaction () [Calzone 2008, PMID 18319725]
- Downstream: E2F4 inhibits (-) FBXO5 by transcription regulation. Generated from Curie catalysis cre1122 and reaction () [Calzone 2008, PMID 18319725]
- Downstream: E2F4 inhibits (-) MTHFD1 by transcription regulation. Generated from Curie catalysis cre1139 and reaction (re1139) [Calzone 2008, PMID 18319725]
- Downstream: E2F4 inhibits (-) NPAT by transcription regulation. Generated from Curie catalysis cre1144 and reaction (re1144) [Calzone 2008, PMID 18319725]
- Downstream: E2F4 inhibits (-) ESR1 by transcription regulation. Generated from Curie catalysis cre1118 and reaction () [Calzone 2008, PMID 18319725]
- Downstream: E2F4 inhibits (-) POLD3 by transcription regulation. Generated from Curie catalysis cre1150 and reaction () [Calzone 2008, PMID 18319725]
- Downstream: E2F4 inhibits (-) FGFR1 by transcription regulation. Generated from Curie catalysis cre1123 and reaction () [Calzone 2008, PMID 18319725]
- Downstream: E2F4 inhibits (-) PPARG by transcription regulation. Generated from Curie catalysis cre1152 and reaction () [Calzone 2008, PMID 18319725]
- Downstream: E2F4 inhibits (-) CDT1 by transcription regulation. Generated from Curie catalysis cre1119 and reaction (re1119) [Calzone 2008, PMID 18319725]
- Downstream: E2F4 inhibits (-) POLA1 by transcription regulation. Generated from Curie catalysis cre1151 and reaction () [Calzone 2008, PMID 18319725]
- Downstream: E2F4 activates (+) GMNN by transcription regulation. Generated from Curie catalysis cre1124 and reaction () [Calzone 2008, PMID 18319725]
- Downstream: E2F4 inhibits (-) DIRAS3 by transcription regulation. Generated from Curie catalysis cre1113 and reaction () [Calzone 2008, PMID 18319725]
- Downstream: E2F4 inhibits (-) MYC by transcription regulation. Generated from Curie catalysis cre1141 and reaction (re1141) [Calzone 2008, PMID 18319725]
- Downstream: E2F4 inhibits (-) CLSPN by transcription regulation. Generated from Curie catalysis cre1108 and reaction () [Verlinden 2007, PMID 17251008] [Calzone 2008, PMID 18319725]
- Downstream: E2F4 inhibits (-) CSTF1 by transcription regulation. Generated from Curie catalysis cre1109 and reaction () [Calzone 2008, PMID 18319725]
- Downstream: E2F4 inhibits (-) NEK2 by transcription regulation. Generated from Curie catalysis cre1143 and reaction (re1143) [Calzone 2008, PMID 18319725]
- Downstream: E2F4 inhibits (-) EZH2 by transcription regulation. Generated from Curie catalysis cre1121 and reaction () [Calzone 2008, PMID 18319725]
- Downstream: E2F4 activates (+) CDT1 by transcription regulation. Generated from Curie catalysis cre1105 and reaction () [Yoshida 2004, PMID 14990995] [Calzone 2008, PMID 18319725]
- Downstream: E2F4 activates (+) MCM7 by transcription regulation. Generated from Curie catalysis cre1133 and reaction (re1133) [Calzone 2008, PMID 18319725]
- Downstream: E2F4 inhibits (-) MCM10 by transcription regulation. Generated from Curie catalysis cre1134 and reaction (re1134) [Calzone 2008, PMID 18319725]
- Downstream: E2F4 inhibits (-) PCNA by transcription regulation. Generated from Curie catalysis cre1147 and reaction (re1147) [Calzone 2008, PMID 18319725]
- Downstream: E2F4 inhibits (-) PLK1 by transcription regulation. Generated from Curie catalysis cre1149 and reaction (re1149) [Calzone 2008, PMID 18319725]
- Downstream: E2F4 inhibits (-) PFKFB* by transcription regulation. Generated from Curie catalysis cre1148 and reaction (re1148) [Calzone 2008, PMID 18319725]
- Downstream: E2F4 inhibits (-) CDC6 by transcription regulation. Generated from Curie catalysis cre1101 and reaction () [Calzone 2008, PMID 18319725]
- Downstream: E2F4 inhibits (-) RBL1 by transcription regulation. Generated from Curie catalysis cre1159 and reaction () [Calzone 2008, PMID 18319725]
- Downstream: E2F4 inhibits (-) MYBL2 by transcription regulation [Lam 1993, PMID 8334989]
- Downstream: E2F4 inhibits (-) CCNB1 by transcription regulation [Zhu 2004, PMID 15510213]
- Downstream: E2F4 inhibits (-) CDK1 by transcription regulation [Zhu 2004, PMID 15510213]
- Interacts with: SPIB [PMID 12748276]; TFDP2 [PMID 10090723]; NR2E3 (IP) [PMID 17255935]; MYBL2 (IP) [PMID 17159899]; SMAD3 [PMID 12150994]; ARID3A [PMID 15017387]; BRCA1 (IP) [PMID 16713569]; TRRAP (Y2H) [PMID 17145710]; LIN9 (IP) [PMID 17159899]; DHX30 (IP) [PMID 17255935]